ATP5F1B (Homo sapiens): relations recorded in Recon X
These relations were computed from reaction records, so a cited paper may support only one of the underlying steps.

ATP5F1B catalyses a step that follows the step catalysed by AK2 [PMID 195572, 8843353, 9434148, 11485571, 11959398, 12110673 and 1 more]; AK3 [PMID 11485571, 11959398, 12110673, 15528193]; NME4 [PMID 9098850, 9099850, 11959398, 12110673, 15528193].
ATP5F1B catalyses a step that precedes the step catalysed by NME4 [PMID 9098850, 9099850, 11959398, 12110673, 15528193].
ATP5F1B controls consumption of ADP [PMID 11959398, 12110673, 15528193]; hydrogenphosphate [PMID 11959398, 12110673, 15528193].
ATP5F1B controls production of ATP(4-) [PMID 11959398, 12110673, 15528193].
ATP5F1B is in a complex with ATP5F1A [PMID 12110673, 14681455, 25938092, 26297831]; ATP5F1C [PMID 12110673, 14681455, 25938092, 26297831]; ATP5F1D [PMID 12110673, 14681455, 25938092, 26297831]; ATP5F1E [PMID 12110673, 14681455, 25938092, 26297831]; ATP5MC1 [PMID 12110673, 14681455, 25938092, 26297831]; ATP5ME [PMID 12110673, 14681455, 25938092, 26297831]; ATP5MF [PMID 12110673, 14681455, 25938092, 26297831]; ATP5MG [PMID 12110673, 14681455, 25938092, 26297831]; ATP5PB [PMID 12110673, 14681455, 25938092, 26297831]; ATP5PD [PMID 12110673, 14681455, 25938092, 26297831]; ATP5PF [PMID 12110673, 14681455, 25938092, 26297831]; NSF.